KRT23: pathway-derived functional interactions
Reactome functional interaction network. Organism: Homo sapiens.

KRT23 is functionally linked, without direction, to [same complex, shared input] KRT1, KRT2, KRT3, KRT4, KRT5, KRT6A, KRT6B, KRT6C, KRT7, KRT71, KRT72, KRT73, KRT74, KRT75, KRT76, KRT77, KRT78, KRT79, KRT8, KRT80, KRT81, KRT82, KRT83, KRT84, KRT85, KRT86.